A compound

## Properties
  Formula: C22H28N2O2
  Exact mass: 352.2151
  Mol weight: 352.47

The compound described above: Encainide
KEGG compound C06978

## Comment
  Same as: D07894

## Cross-references
  CAS: 66778-36-7
  PubChem: 9192
  NIKKAJI: J244.570K
